A lipid-related gene of Rattus norvegicus (LIPID MAPS Proteome Database).

Summary: mediates sodium dependent bile acid transport [RGD, Feb 2006]
Function: The hepatic sodium/bile acid uptake system exhibits broad substrate specificity and transports various non-bile acid organic compounds as well. It is strictly dependent on the extracellular presence of sodium.
Similarity: Belongs to the bile acid:sodium symporter (BASS) (TC 2.A.28) family
Subcellular Location: Membrane; Multi-pass membrane protein.
Tissue Specificity: Liver and kidney.
KEGG pathways: Bile secretion
Reactome pathways: Bile acid and bile salt metabolism; Metabolism; Metabolism of lipids and lipoproteins; Recycling of bile acids and salts
GO function: bile acid:sodium symporter activity (IDA); bile acid transmembrane transporter activity (IDA)
GO process: bile acid and bile salt transport (IDA)
GO component: basolateral plasma membrane (IDA); integral component of membrane (IEA)
Domains: Bile acid:sodium symporter; Bile acid:sodium symporter/arsenical resistance protein Acr3

This is Slc10a1, solute carrier family 10 (sodium/bile acid cotransporter), member 1 (Rattus norvegicus).